14-alpha-methylsteroids (cpd36588) in ModelSEED biochemistry

formula C20H33R, charge 0; SMILES *C1CC[C@@]2(C)C3CCC4CCCCC4(C)C3CCC12C

Synonyms: a 14alpha-methyl steroid; a 14alpha-methylsteroid

MetaCyc 14-alpha-methylsteroids; ChEBI 138029

Consumed in:
- O2 + Reduced flavin + 14-alpha-methylsteroids <=> H2O + H+ + Flavin + 14a-Hydroxymethylsteroids (rxn41406)
- 3 O2 + 3 Reduced flavin + 14-alpha-methylsteroids <=> 4 H2O + Formate + 4 H+ + 3 Flavin + Delta-14-steroids (rxn45992)
- 3 O2 + 14-alpha-methylsteroids + 3 reduced [NADPH--hemoprotein reductase] <=> 4 H2O + Formate + 4 H+ + Delta-14-steroids + 3 oxidized [NADPH--hemoprotein reductase] (rxn53623)
- 3 O2 + 5 H+ + 14-alpha-methylsteroids + 6 reduced [2Fe-2S]-[ferredoxin] <=> 4 H2O + Formate + Delta-14-steroids + 6 oxidized [2Fe-2S]-[ferredoxin] (rxn54151)
- O2 + 14-alpha-methylsteroids + reduced [NADPH--hemoprotein reductase] <=> H2O + H+ + 14a-Hydroxymethylsteroids + oxidized [NADPH--hemoprotein reductase] (rxn56454)
- 3 O2 + 5 H+ + 6 Reduced-ferredoxins + 14-alpha-methylsteroids <=> 4 H2O + Formate + 6 Oxidized-ferredoxins + Delta-14-steroids (rxn58790)
- O2 + 2 H+ + 2 Reduced-ferredoxins + 14-alpha-methylsteroids <=> H2O + 2 Oxidized-ferredoxins + 14a-Hydroxymethylsteroids (rxn60582)